Organism: Salmonella paratyphi C (strain RKS4594)

Sub-pathway: 5-amino-1-(5-phospho-D-ribosyl)imidazole-4-carboxamide from 5-amino-1-(5-phospho-D-ribosyl)imidazole-4-carboxylate
Step 1 of 2: Phosphoribosylaminoimidazole-succinocarboxamide synthase, gene purC (SPC_1172), UniProt C0PYS1, EC 6.3.2.6
  5-amino-1-(5-phospho-D-ribosyl)imidazole-4-carboxylate + L-aspartate + ATP = (2S)-2-[5-amino-1-(5-phospho-beta-D-ribosyl)imidazole-4-carboxamido]succinate + ADP + phosphate + 2 H(+) [RHEA:22628]
  Evidence for the pathway: by sequence model

Sub-pathway: 5-formamido-1-(5-phospho-D-ribosyl)imidazole-4-carboxamide from 5-amino-1-(5-phospho-D-ribosyl)imidazole-4-carboxamide (10-formyl THF route)
Step 1 of 1: Bifunctional purine biosynthesis protein PurH, gene purH (SPC_4007), UniProt C0Q2T8, EC 2.1.2.3, 3.5.4.10
  (6R)-10-formyltetrahydrofolate + 5-amino-1-(5-phospho-beta-D-ribosyl)imidazole-4-carboxamide = 5-formamido-1-(5-phospho-D-ribosyl)imidazole-4-carboxamide + (6S)-5,6,7,8-tetrahydrofolate [RHEA:22192]
  IMP + H2O = 5-formamido-1-(5-phospho-D-ribosyl)imidazole-4-carboxamide [RHEA:18445]
  Evidence for the pathway: by sequence model

Sub-pathway: IMP from 5-formamido-1-(5-phospho-D-ribosyl)imidazole-4-carboxamide
Step 1 of 1: Bifunctional purine biosynthesis protein PurH, gene purH (SPC_4007), UniProt C0Q2T8, EC 2.1.2.3, 3.5.4.10
  (6R)-10-formyltetrahydrofolate + 5-amino-1-(5-phospho-beta-D-ribosyl)imidazole-4-carboxamide = 5-formamido-1-(5-phospho-D-ribosyl)imidazole-4-carboxamide + (6S)-5,6,7,8-tetrahydrofolate [RHEA:22192]
  IMP + H2O = 5-formamido-1-(5-phospho-D-ribosyl)imidazole-4-carboxamide [RHEA:18445]
  Evidence for the pathway: by sequence model

Sub-pathway: N(2)-formyl-N(1)-(5-phospho-D-ribosyl)glycinamide from N(1)-(5-phospho-D-ribosyl)glycinamide (formate route)
Step 1 of 1: Formate-dependent phosphoribosylglycinamide formyltransferase, gene purT (SPC_1833), UniProt C0Q2G8, EC 6.3.1.21
  N(1)-(5-phospho-beta-D-ribosyl)glycinamide + formate + ATP => N(2)-formyl-N(1)-(5-phospho-beta-D-ribosyl)glycinamide + ADP + phosphate + H(+) [RHEA:24829]
  Function: Involved in the de novo purine biosynthesis. Catalyzes the transfer of formate to 5-phospho-ribosyl-glycinamide (GAR), producing 5-phospho-ribosyl-N-formylglycinamide (FGAR). Formate is provided by PurU via hydrolysis of 10-formyl-tetrahydrofolate.
  Evidence for the pathway: by sequence model

Sub-pathway: 5-amino-1-(5-phospho-D-ribosyl)imidazole from N(2)-formyl-N(1)-(5-phospho-D-ribosyl)glycinamide
Step 2 of 2: Phosphoribosylformylglycinamidine cyclo-ligase, gene purM (SPC_1157), UniProt C0PYQ6, EC 6.3.3.1
  2-formamido-N(1)-(5-O-phospho-beta-D-ribosyl)acetamidine + ATP = 5-amino-1-(5-phospho-beta-D-ribosyl)imidazole + ADP + phosphate + H(+) [RHEA:23032]
  Location: Cytoplasm
  Evidence for the pathway: by sequence model

Pathway: IMP biosynthesis via de novo pathway (purine metabolism) in Salmonella paratyphi C (strain RKS4594).
